ITPRIPL1 (inositol 1,4,5-trisphosphate receptor interacting protein-like 1)
Signalling relations curated in SPIKE. Organism: Homo sapiens.

- Interacts with: UBQLN4 (Y2H) [PMID 16713569]